AGGF1
Organism: Homo sapiens
Protein name: Angiogenic factor with G patch and FHA domains 1

Receptors in cell-cell communication lists:
1. ITGA5 (Integrin alpha-5): listed by ConnectomeDB2025; PMID 34551592
2. ITGB1 (Integrin beta-1): listed by ConnectomeDB2025; PMID 34551592